Organism: Nostoc sp. (strain PCC 7120 / SAG 25.82 / UTEX 2576)

Sub-pathway: D-glyceraldehyde 3-phosphate and glycerone phosphate from D-glucose
Step 2 of 4: Glucose-6-phosphate isomerase, gene pgi (alr1050), UniProt Q8YY05, EC 5.3.1.9
  alpha-D-glucose 6-phosphate = beta-D-fructose 6-phosphate [RHEA:11816]
  Location: Cytoplasm
  Evidence for the pathway: by sequence model
Step 3 of 4: ATP-dependent 6-phosphofructokinase 1, gene pfkA1 (all7335), UniProt Q8YKG3, EC 2.7.1.11
  beta-D-fructose 6-phosphate + ATP = beta-D-fructose 1,6-bisphosphate + ADP + H(+) [RHEA:16109]
  Cofactors: Mg(2+)
  Location: Cytoplasm
  Function: Catalyzes the phosphorylation of D-fructose 6-phosphate to fructose 1,6-bisphosphate by ATP, the first committing step of glycolysis.
  Evidence for the pathway: by sequence model
Step 3 of 4: ATP-dependent 6-phosphofructokinase 2, gene pfkA2 (alr1913), UniProt Q8YVR1, EC 2.7.1.11
  beta-D-fructose 6-phosphate + ATP = beta-D-fructose 1,6-bisphosphate + ADP + H(+) [RHEA:16109]
  Cofactors: Mg(2+)
  Regulation: Subject to allosteric activation by ADP and other diphosphonucleosides, and inhibition by phosphoenolpyruvate.
  Location: Cytoplasm
  Function: Catalyzes the phosphorylation of D-fructose 6-phosphate to fructose 1,6-bisphosphate by ATP, the first committing step of glycolysis.
  Evidence for the pathway: by sequence model
Step 4 of 4: Fructose-bisphosphate aldolase, gene fda (all4563), UniProt Q8YNK2, EC 4.1.2.13
  beta-D-fructose 1,6-bisphosphate = D-glyceraldehyde 3-phosphate + dihydroxyacetone phosphate [RHEA:14729]
  Cofactors: Zn(2+)
  Evidence for the pathway: by similarity

Sub-pathway: D-glyceraldehyde 3-phosphate from glycerone phosphate
Step 1 of 1: Triosephosphate isomerase, gene tpiA (alr4385), UniProt Q8YP17, EC 5.3.1.1
  D-glyceraldehyde 3-phosphate = dihydroxyacetone phosphate [RHEA:18585]
  Location: Cytoplasm
  Function: Involved in the gluconeogenesis. Catalyzes stereospecifically the conversion of dihydroxyacetone phosphate (DHAP) to D-glyceraldehyde-3-phosphate (G3P).
  Evidence for the pathway: by sequence model

Sub-pathway: pyruvate from D-glyceraldehyde 3-phosphate
Step 1 of 5: Glyceraldehyde-3-phosphate dehydrogenase 1, gene gap1 (all2566), UniProt P80506, EC 1.2.1.12
  D-glyceraldehyde 3-phosphate + phosphate + NAD(+) = (2R)-3-phospho-glyceroyl phosphate + NADH + H(+) [RHEA:10300]
  Location: Cytoplasm
  Evidence for the pathway: curator inference
Step 1 of 5: Glyceraldehyde-3-phosphate dehydrogenase 3, gene gap3 (alr1095), UniProt P58559, EC 1.2.1.12
  D-glyceraldehyde 3-phosphate + phosphate + NAD(+) = (2R)-3-phospho-glyceroyl phosphate + NADH + H(+) [RHEA:10300]
  Location: Cytoplasm
  Evidence for the pathway: curator inference (PMID:11327708)
Step 2 of 5: Phosphoglycerate kinase, gene pgk (all4131), UniProt Q8YPR1, EC 2.7.2.3
  (2R)-3-phosphoglycerate + ATP = (2R)-3-phospho-glyceroyl phosphate + ADP [RHEA:14801]
  Location: Cytoplasm
  Evidence for the pathway: by sequence model
Step 3 of 5: 2,3-bisphosphoglycerate-independent phosphoglycerate mutase, gene gpmI (all4182), UniProt Q8YPL2, EC 5.4.2.12
  (2R)-2-phosphoglycerate = (2R)-3-phosphoglycerate [RHEA:15901]
  Cofactors: Mn(2+)
  Function: Catalyzes the interconversion of 2-phosphoglycerate and 3-phosphoglycerate.
  Evidence for the pathway: by sequence model
Step 4 of 5: Enolase, gene eno (all3538), UniProt Q8YRB0, EC 4.2.1.11
  (2R)-2-phosphoglycerate = phosphoenolpyruvate + H2O [RHEA:10164]
  Cofactors: Mg(2+)
  Location: Cytoplasm. Secreted. Cell surface
  Function: Catalyzes the reversible conversion of 2-phosphoglycerate (2-PG) into phosphoenolpyruvate (PEP). It is essential for the degradation of carbohydrates via glycolysis.
  Evidence for the pathway: by sequence model

Pathway: glycolysis (carbohydrate degradation) in Nostoc sp. (strain PCC 7120 / SAG 25.82 / UTEX 2576).
